EC 2.8.2.8: [heparan sulfate]-glucosamine N-sulfotransferase (BRENDA) (part 2 of 3)

Metals and ions:
- divalent metal ions are not required for N-sulfotransferase activity of NDST-1; Homo sapiens [Dou 2015]
- greatest activity in presence of sodium phosphate buffer, in imidazole-HCl reaction rate is lower; Mus musculus [Eisenman 1967]
- no metal ions required; Bos taurus [Toma 1998]
- Ca2+ (22% of the activity with Mn2+); Rattus norvegicus [Brandan 1988]
- Ca2+ (41% of the activity with Mn2+); Bos taurus [Göhler 1984]
- Ca2+ (can partially replace Mn2+ in activation); Mus musculus [Jansson 1975]
- Mg2+ (52% of the activity with Mn2+); Bos taurus [Göhler 1984]
- Mg2+ (activates at 10 mM); Mus musculus [Eisenman 1967]
- Mg2+ (little effect); Mus musculus [Jansson 1975]
- Mg2+ (metal ion required, maximal activity with 5 mM); Rattus norvegicus [Brandan 1988]
- Mn2+ (10 mM, 4 to 5fold activation); Mus musculus [Jansson 1975]
- Mn2+ (62% of the activity with Mg2+); Rattus norvegicus [Brandan 1988]
- Mn2+ (Mn2+ most effective); Bos taurus, Mus musculus [Göhler 1984, Jansson 1975]
- Mn2+ (divalent cation required); Bos taurus, Mus musculus [Göhler 1984, Jansson 1975]
- Mn2+ (maximal activation at: 5 mM); Bos taurus [Göhler 1984]
- Mn2+ (required); Homo sapiens [Li 2018]

Activators (+):
- estrogen (enhances activity with N,O-desulfated heparan sulfate as acceptor, progesterone suppresses the effect of estrogen); Oryctolagus cuniculus [Hiroshi 1985]
- heparin sulfate (excess heparin sulfate increases the N-sulfotransferase activity of heparin sulfate-modifying N-deacetylase/N-sulfotransferase); Mus musculus [Holley 2011]

Inhibitors (-):
- NEM: no effect; Rattus norvegicus [Wei 1993]
- not inhibited by EDTA; Homo sapiens [Dou 2015]
- 3',5'-ADP; Rattus norvegicus [Wei 1993]
- CNMQALSMPVTC (the peptide inhibits isoform Ndst1 activity by direct interaction with the enzyme near the active site, the peptide inhibits sulfotransferase activity by 25 and 40% at 0.01 and 0.1 mM, respectively); Mus musculus [Gesteira 2011]
- CRGWRGEKIGNC (the peptide blocks the binding of substrate to the enzyme isoform Ndst1); Mus musculus [Gesteira 2011]
- Cu2+; Mus musculus [Eisenman 1967]
- EDTA; Rattus norvegicus [Brandan 1988]
- NaCl (0.125 M); Mus musculus [Jansson 1975]
- NaCl (above 200 mM); Rattus norvegicus [Wei 1993]
- NMQALSMPVT; Mus musculus [Gesteira 2011]
- PCMB; Mus musculus [Eisenman 1967]
- phenylmercuric acetate; Mus musculus [Eisenman 1967]
- RGWRGEKIGN; Mus musculus [Gesteira 2011]
- Zn2+; Mus musculus [Eisenman 1967]

Ki:
- 0.14 mM for NMQALSMPVT (apparent value, in 50 mM HEPES, pH 7.0, at 37°C); Mus musculus [Gesteira 2011]
- 0.48 mM for RGWRGEKIGN (apparent value, in 50 mM HEPES, pH 7.0, at 37°C); Mus musculus [Gesteira 2011]

KM:
- binding kinetics, ligand-binding free energy calculations, modeling; Homo sapiens [Gesteira 2018]
- 0.0009 mM for N-deacetylase K5-polysaccharide; Mus musculus [Orellana 1994]
- 0.005 mM for 3'-phosphoadenylylsulfate; Rattus norvegicus [Brandan 1988]
- 0.0087 mM for N-deacetylase K5-polysaccharide; Bos taurus [Toma 1998]
- 0.013 mM for N-desulfoheparin (apparent value, in 50 mM HEPES, pH 7.0, at 37°C); Mus musculus [Gesteira 2011]
- 0.0173 mM for 3'-phosphoadenylylsulfate; Bos taurus [Toma 1998]
- 0.02 mM for 3'-phosphoadenylylsulfate; Mus musculus [Jansson 1975]
- 0.02 mM for 3'-phosphoadenylylsulfate (pH 7.0, 37°C); Homo sapiens [Sueyoshi 1998]
- 0.0224 mM for N-deacetylase K5-polysaccharide; Mus musculus [Orellana 1994]
- 0.0407 mM for 3'-phosphoadenylylsulfate (with N-deacetylase K5-polysaccharide); Mus musculus [Orellana 1994]
- 0.108 mM for 3'-phosphoadenylylsulfate (with N-deacetylase K5-polysaccharide); Mus musculus [Orellana 1994]
- 1.89 mM for N-desulfoheparan sulfate (calculated from disaccharide units); Bos taurus [Göhler 1984]
- 2.5 mM for N,O-desulfoheparan sulfate tetrasaccharide (calculated from disaccharide units); Bos taurus [Göhler 1984]

Specific activity:
- activities of isozymes; Mus musculus [Aikawa 2001]
- activity in both reaction directions; Bos taurus [Toma 1998]
- bifunctional activity of different recombinant clones of transfected human kidney 293 cells; Mus musculus [Cheung 1996]
- 1.95 µmol/min/mg (substrate heparan sulfate); Rattus norvegicus [Brandan 1988]
- 231 µmol/min/mg (purified recombinant sulfotransferase domain, substrate is at all positions completely desulfated heparin); Homo sapiens [Sueyoshi 1998]

Function:
- NDST-1 has two catalytic domains; Homo sapiens [Li 2018]
- analysis of the mode of action of NDST-4; Homo sapiens [Li 2018]
- sulfotransferases contain a conserved interspaced positively charged amino acid residues that form a patch which controls the protein-GAG binding equilibrium. The amphipathic random coil positions the putative charged active site residue side chains of Glu641 and Glu642 toward the center of the cleft, while the opposing region of the cleft contains side chains of residues required for binding, His716, Gln717 and His720, molecular dynamics simulations; Homo sapiens [Gesteira 2018]
- evolution (four NDST isoforms are present in humans); Homo sapiens [Li 2018, Zhang 2016]
- evolution (four NDST isoforms are present in the human. NDST-1 is the most widely distributed isoform in tissues and organisms, and is considered to exhibit profound physiological functions during all stages of human development); Homo sapiens [Li 2018]
- malfunction (a complete lack of NDST1 results in an inability to synthesize HS glycan chains, which is ultimately lethal); Homo sapiens [Zhang 2016]
- malfunction (heparan sulfate (HS) is a sulfated polysaccharide that plays a key role in morphogenesis, physiology and pathogenesis. The biosynthesis of HS takes place in the Golgi apparatus by a group of enzymes that polymerize, epimerize and sulfate the sugar chain. This biosynthetic process introduces varying degrees of sulfate substitution, which are tightly regulated and directly dictate binding specificity to different cytokines, morphogens and growth factors. Molecular dynamics simulations to investigate the dynamics of substrate recognition of two glycosaminoglycan (GAG) sulfotransferases, N-deacetylase-N-sulfotransferase and 2-O-sulfotransferaseto the HS chain during the biosynthetic process. Fine-tuned complex mechanism of GAG biosynthesis); Homo sapiens [Gesteira 2018]
- malfunction (selective deletion of heparan sulfotransferase enzyme, Ndst1, in donor endothelial and myeloid precursor cells significantly decreases acute allograft rejection, overview. Ndst1 deficiency in donor renal allografts significantly reduces histopathological markers for early renal allograft rejection. M-T7 (Myxomavirus-derived secreted glycoprotein that possesses a broad spectrum, species-independent, C, CC and CXC chemokine inhibitory activity) treatment significantly reduces histopathological markers for renal allograft rejection. M-T7 and M-T7 point mutant treatment have variable efficacy in WT and Ndst1-/- allografts. Reduced HS and chemokine immunoreactivity is associated with reduced rejection); Mus musculus [Chen 2018]
- malfunction (the absence of both isoforms Ndst1 and Ndst2 induces increased branching of the ductal epithelium in mammary gland. Ndst-deficient ducts display an apparent overabundance of branched ductal epithelia and cellular chimerism in the level of sulfated cell surface heparan sulfate); Mus musculus [Bush 2012]
- metabolism (NDST-2 is the first and a key enzyme in heparin synthesis, with the following modifications being dependent on the reactions catalyzed by the NDSTs); Mus musculus [Duelli 2009]
- metabolism (in the general scheme of heparan sulfate biosynthesis, GlcNAc N-deacetylation and N-sulfation by NDSTs create the prerequisite substrate needed for the next enzymatic modifications); Homo sapiens [Deligny 2010]
- metabolism (the enzymes is involved in heparan sulfate biosynthesis. EXT1, NDST1, and NDST2 differentially regulate heparan sulfate biosynthesis in human tooth germ); Homo sapiens [Kero 2018]
- physiological function (N-deacetylase-N-sulfotransferase-1 (Ndst1) acts as a central modifying enzyme in heparan sulfate (HS), catalyzing sulfate conjugation to carbohydrates. Modification of HS and chemokine interactions in whole-organ renal allografts, overview); Mus musculus [Chen 2018]
- physiological function (NDST, the first modifying enzyme, removes the acetyl group from GlcNAc and adds a sulfate group, generating N-sulfoglucosamine (GlcNS). The generation of GlcNS introduces N-sulfated (NS) domains along the HS chain. When these NS domains are flanked by unmodified N-acetylated domains (NA domains) NA/NS domains are generated. This organization specifies different protein-binding motifs, overview); Homo sapiens [Gesteira 2018]
- physiological function (NDST1 is required for initiation of N-sulfation of the nascent precursor, whereas NDST2 may fill in or extend the sections of N-sulfated residues in heparin and highly sulfated heparan sulfate species); Homo sapiens [Deligny 2010]
- physiological function (NDSTs are potential bifunctional enzymes that contain two independent catalytic domains: the N-deacetylase domain removes the acetyl group from GlcNAc to form GlcNH2, and the N-sulfo-transferase domain transfers a sulfo group to the GlcNH2 residue to form GlcNS. The enzyme is involved in the synthesis of heparan sulfate (HS), a highly sulfated linear glycosaminoglycan polysaccharide, consisting of a disaccharide repeating unit of sulfated derivatives of glucosamine and glucuronic acid (GlcA) or iduronic acid (IdoA) residues. HS is widely present in proteoglycan saccharide chains in mammalian tissues and the extracellular matrix. The final structure of HS chains is strictly regulated in vivo, though the biosynthesis is not guided by a template process. N-Deacetylase/N-sulfotransferase (NDST) is the first modification enzyme in the HS biosynthetic pathway. The N-sulfo groups introduced by NDST are reportedly involved in determination of the susceptibility to subsequent processes catalyzed by C5-epimerse and 3-O-sulfotranferases); Homo sapiens [Li 2018]
- physiological function (NDSTs are potential bifunctional enzymes that contain two independent catalytic domains: the N-deacetylase domain removes the acetyl group from GlcNAc to form GlcNH2, and the N-sulfo-transferase domain transfers a sulfo group to the GlcNH2 residue to form GlcNS. The enzyme is involved in the synthesis of heparan sulfate (HS), a highly sulfated linear glycosaminoglycan polysaccharide, consisting of a disaccharide repeating unit of sulfated derivatives of glucosamine and glucuronic acid (GlcA) or iduronic acid (IdoA) residues. HS is widely present in proteoglycan saccharide chains in mammalian tissues and the extracellular matrix. The final structure of HS chains is strictly regulated in vivo, though the biosynthesis is not guided by a template process. N-Deacetylase/N-sulfotransferase (NDST) is the first modification enzyme in the HS biosynthetic pathway. The N-sulfo groups introduced by NDST are reportedly involved in determination of the susceptibility to subsequent processes catalyzed by C5-epimerse and 3-O-sulfotranferases. NDST-4 plays a limited role in heparan sulfate biosynthesis); Homo sapiens [Li 2018]
- physiological function (NDSTs have key regulatory functions in determining the degree of heparin/heparan sulfate sulfation. NDST-2 has a role in the formation of fully sulfated heparin attached to the serglycin core protein); Mus musculus [Duelli 2009]
- physiological function (heparan sulfate (HS) is widely distributed in mammalian tissues in the form of HS proteoglycans, which play essential roles in various physiological and pathological processes. In contrast to the template-guided processes involved in the synthesis of DNA and proteins, HS biosynthesis is not believed to involve a template. But the final structure of HS chains is strictly regulated. Two major steps, namely coding and decoding steps, are involved in the biosynthesis of HS, which strictly regulate its chemical structure and biological activity. The coding process in this context is based on the distribution of sulfate moieties on the amino groups of the glucosamine residues in the HS chains. The sulfation of these amine groups is catalyzed by N-deacetylase/N-sulfotransferase, which has four isozymes. The composition and distribution of sulfate groups and iduronic acid residues on the glycan chains of HS are determined by several other modification enzymes, which can recognize these coding sequences (i.e. the decoding process). The degree and pattern of the sulfation and epimerization in the HS chains determines the extent of their interactions with several different protein factors, which further influences their biological activity. Mammalian cells can regulate the expression of the four different NDST isozymes as required during the different stages of their development and spatial orientation. In this way, the cells can make use of the different catalytic modes of activity of the NDSTs to adjust the length of the GlcNS clusters on the HS side chains, as well as the ratio of GlcNS to GlcNH2 residues); Homo sapiens [Zhang 2016]
- physiological function (the enzyme is involved in heparan sulfate biosynthesis); Homo sapiens [Ushakov 2017]

Expression:
- down-regulated (NDST-2 is downregulated after mast cell activation, e.g. by calcium ionophore or IgE ligation. Down-regulation of NDST-2 gene by A23187); Mus musculus [Duelli 2009]
- down-regulated (the overall transcriptional activity of the main heparan sulfate biosynthesis-involved genes (EXT1, EXT2, NDST1, NDST2, GLCE, HS2ST1, HS3ST1, HS3ST2, HS6ST1, HS6ST2, SULF1, SULF2, HPSE) is decreased by 1.5-2fold in Grade II-III glioma (p < 0.01) and by 3-fold in Grade IV glioma (glioblastoma multiforme, GBM) (p < 0.05), as compared with the para-tumourous tissue); Homo sapiens [Ushakov 2017]

Localisation:
- associated with postmicrosomal fraction; Mus musculus [Eisenman 1967]
- type II membrane proteins; Drosophila melanogaster, Mus musculus, Caenorhabditis elegans, vertebrata, Homo sapiens [Grobe 2002]
- cytoplasm; Homo sapiens [Kero 2018]
- extracellular; Mus musculus [Chen 2018]
- glycocalyx; Mus musculus [Chen 2018]
- Golgi apparatus; Homo sapiens [Li 2018, Zhang 2016, Gesteira 2018]
- Golgi apparatus (localized to the medial- or trans-Golgi network); Drosophila melanogaster, Mus musculus, Caenorhabditis elegans [Grobe 2002]
- Golgi vesicle; Rattus norvegicus [Mandon 1994]
- Golgi vesicle (lumen); Rattus norvegicus, Bos taurus [Wei 1993, Toma 1998]
- Golgi vesicle (membrane); Rattus norvegicus [Brandan 1988]
- membrane; Rattus norvegicus, Mus musculus [Brandan 1988, Gesteira 2011]
- membrane (NDST isozymes are all type II membrane proteins. They have a short cytoplasmic tail (12 to 18 amino acids), transmembrane and stem regions consisting of about 40 amino acids and a catalytic domain responsible for their independent N-deacetylation and N-sulfation activities); Homo sapiens [Zhang 2016]
- membrane (NDST isozymes are all type II membrane proteins. They have have a short cytoplasmic tail (12 to 18 amino acids), transmembrane and stem regions consisting of about 40 amino acids and a catalytic domain responsible for their independent N-deacetylation and N-sulfation activities); Homo sapiens [Zhang 2016]
- microsome; Mus musculus [Jansson 1975]

Source tissue:
- NDST1 and NDST2 are widely expressed in all the tissues analyzed, overview. Synthesis of heparan sulfate with cyclophilin B-binding properties is determined by cell type-specific expression of sulfotransferases; Homo sapiens [Deligny 2010]
- NDST1 and NDST2 mRNA are widespread in the body, but the isozymes are not expressed in many tissues on protein level; Mus musculus [Grobe 2002]
- NDST3 and NDST4 are predominantly expressed during embryonic development, although NDST3 is also found in adult heart and brain tissues, whereas NDST4 is only present at low levels in adult brain tissue; Homo sapiens [Zhang 2016]
- isozyme distribution in mouse tissues; Mus musculus [Aikawa 2001]
- isozymes NDST-1 and NDST-2 appear to be predominant in adult tissue; Mus musculus [Duelli 2009]
- the mRNAs of NDST1 and NDST2 are transcribed in all embryonic and adult tissues, but at different levels during the different stages of development, as well as different organs. NDST1 is widely distributed in the body; Homo sapiens [Zhang 2016]
- the mRNAs of NDST1 and NDST2 are transcribed in all embryonic and adult tissues, but at different levels during the different stages of development, as well as different organs. NDST2 is only expressed in connective tissue-type mast cells, which produce heparin in vivo; Homo sapiens [Zhang 2016]
- tissue-specific heparin-synthesizing enzyme forms; Bos taurus [Toma 1998]
- alveolar cell type II; Rattus norvegicus [Newman 2007]
- aorta; Mus musculus [Chen 2018]
- artery; Bos taurus [Göhler 1984]
- bone marrow cell (NDST-2 correlates strongly with mast cell maturation, whereas the expression of the NDST-1 isoform is approximately equal at all stages of maturation. NDST-2 correlates strongly with mast cell maturation, whereas the expression of the NDST-1 isoform is approximately equal at all stages of maturation. NDST-1 expression is detected already in the early stage, day 0, bone marrow cells, but the level of expression does not increase throughout the process of mast cell maturation. NDST-2 expression follows an entirely different pattern, with low expression in day 0 and day 7 cultures, followed by a markedly increased level of expression starting from day 14 and has a continuously increased expression throughout the entire culture period. NDST-2 is downregulated after mast cell activation); Mus musculus [Duelli 2009]
- brain; Mus musculus, Homo sapiens [Yabe 2005, Holley 2011, Zhang 2016]
- brain (adult); Homo sapiens, Mus musculus [Grobe 2002]
- brain (fetal); Homo sapiens [Aikawa 1999]
- brain (low activity); Mus musculus, Homo sapiens [Grobe 2002]
- brain (low level in adult brain tissue); Homo sapiens [Zhang 2016]
- cell culture (CCL 44 cell); Bos taurus [Toma 1998]
- cell culture (CHO cell); Cricetulus griseus [Aikawa 1999]
- cell culture (embryonic trachea); Bos taurus [Toma 1998]
- CHO cell; Cricetulus griseus [Aikawa 1999]
- EBTr (NBL-4) cell; Bos taurus [Toma 1998]
- embryo; Mus musculus [Ledin 2006]
- embryo (isozymes NDST3 and NDST4 are predominantly expressed during embryonic development); vertebrata [Grobe 2002]
- embryo (predominantly); Homo sapiens [Zhang 2016]
- embryo (trachea, cell culture); Bos taurus [Toma 1998]
- endothelial cell; Mus musculus [Chen 2018]
- eye; Mus musculus [Pan 2006]
- fetus (brain); Homo sapiens [Aikawa 1999]
- glioma cell; Homo sapiens [Ushakov 2017]
- heart; Homo sapiens [Grobe 2002, Zhang 2016]
- HeLa cell; Homo sapiens [Deligny 2010]
- JURKAT cell (clone E6-1, ATCC TIB-152); Homo sapiens [Deligny 2010]
- kidney; Homo sapiens [Aikawa 1999]
- lens (gene Ndst1 is expressed during lens development, in lens epithelium, strong expression occurs in both the lens placode and in the optic vesicle in mouse embryos at stage E9.5, overview); Mus musculus [Pan 2006]
- liver; Rattus norvegicus, Homo sapiens [Wei 1993, Hashimoto 1992, Mandon 1994, Brandan 1988, Kusche-Gullberg 1998, Aikawa 1999]
- liver (diabetes substantially suppresses hepatic N-deacetylase/N-sulfotransferase-1 mRNA, protein and enzymatic activity); Rattus norvegicus [Williams 2005]
- liver (embryonic); Mus musculus [Ledin 2006]
- lung; Bos taurus [Foley 1971]
- lung fibroblast; Rattus norvegicus [Newman 2007]
- macrophage (high expression level of isozyme NDST2); Homo sapiens [Deligny 2010]
- mammary gland; Mus musculus [Bush 2012]
- mast cell (NDST-2 correlates strongly with mast cell maturation, whereas the expression of the NDST-1 isoform is approximately equal at all stages of maturation. NDST-1 expression is detected already in the early stage, day 0, bone marrow cells, but the level of expression does not increase throughout the process of mast cell maturation. NDST-2 expression follows an entirely different pattern, with low expression in day 0 and day 7 cultures, followed by a markedly increased level of expression starting from day 14 and has a continuously increased expression throughout the entire culture period. NDST-2 is downregulated after mast cell activation); Mus musculus [Duelli 2009]
- mastocytoma cell; Mus musculus [Eisenman 1967, Jansson 1975]
- mastocytoma cell (heparin producing cells); Mus musculus [Cheung 1996]
- mastocytoma cell (ie. MST cell); Mus musculus [Orellana 1994, Kusche-Gullberg 1998]
- MCF-7 cell; Homo sapiens [Deligny 2010]
- MDA-MB-231 cell; Homo sapiens [Deligny 2010]
- monocyte (high expression level of isozyme NDST2. The expression of NDST2 in monocytes is modified following cell activation or maturation, although the same treatment has no significant effect on the level of mRNAencoding NDST1); Homo sapiens [Deligny 2010]
- MST cell; Mus musculus [Orellana 1994, Kusche-Gullberg 1998]
- muscle; Bos taurus [Jiang 2011]
- myeloid progenitor cell; Mus musculus [Chen 2018]
- ovary (CHO cells); Cricetulus griseus [Aikawa 1999]
- oviduct; Gallus gallus [Suzuki 1961]
- renal glomerulus; Rattus norvegicus [Nakayama 2004]
- retina; Mus musculus [Pan 2006]
- T-47D cell; Homo sapiens [Deligny 2010]
- T-lymphocyte (CD4+ cells, high expression level of isozyme NDST2. NDST1 is barely detected in naive T-lymphocytes by comparison with memory and activated CD4 T cells, whereas no notable variation in the expression of NDST2 can be distinguished between T cell subsets); Homo sapiens [Deligny 2010]
- THP-1 cell (promonocytic leukemia cells); Homo sapiens [Deligny 2010]
- tooth germ (EXT1, NDST1, and NDST2 differentially regulate heparan sulfate biosynthesis in human tooth germ); Homo sapiens [Kero 2018]
- trachea (embryonic, cell culture); Bos taurus [Toma 1998]
- uterus; Gallus gallus [Johnson 1973]
- uterus (endometrium); Oryctolagus cuniculus [Hiroshi 1985]

Post-translational modification:
- glycoprotein; Bos taurus, Rattus norvegicus [Göhler 1984, Brandan 1988]
- glycoprotein (four potential N-glycosylation sites are present in NDST-4, making the glycosylation become one potential reason why recombinant NDST-4 lacks N-deacetylase activity. The baculovirus expression system is capable of transferring N-linked oligosaccharide side chains to the same sites in recombinant proteins as in the native protein in mammalian cells); Homo sapiens [Li 2018]

Variants:
- CHO cell mutant pgsE 606 with reduced N-sulfotransferase activity shows reduced expression of enzyme form NDST1, but normal expression level of enzyme form NDST2; Cricetulus griseus [Aikawa 1999]
- construction of NDST1+/- and NDST2-/- mice obtained by crossing NDST2-/- and NDST1 heterozygous mice, genotyping, neither NDST-1-/- nor NDST-2-/- mice display any obvious liver phenotype, deletion of one NDST gene does not influence expression of the other one, overview; Mus musculus [Ledin 2006]
- construction of conditional deficiency of the glycocalyx-modifying enzyme N-deacetylase-N-sulfotransferase-1 (Ndst1f/f TekCre+) which reduces aortic allograft inflammation. Conditional donor allograft Ndst1 deficiency (Ndst1-/-, C57Bl/6 background) is compared to systemic treatment with M-T7, a broad-spectrum chemokine glycosaminoglycan (GAG) inhibitor. Early rejection is significantly reduced in Ndst1-/- kidneys engrafted into wild-type BALB/c mice (Ndst1+/+) and comparable to M-T7 treatment in C57Bl/6 allografts. M-T7 is a 37 kDa Myxomavirus-derived secreted glycoprotein that possesses both broad spectrum, species-independent, C, CC and CXC chemokine inhibitory activity and a rabbit species-specific interferon gamma (IFNgamma) inhibitory activity. M-T7 activity is blunted in Ndst1-deficient mouse donor aortic transplants, a model for chronic TAV and vascular injury, but not in CC chemokine receptor deficient aortic allograft transplants, supporting M-T7 interference with chemokine-GAG interactions. M-T7 loses activity in Ndst1-/- allografts, while M-T7 point mutants with modified GAG chemokine binding display a range of anti-rejection activity. CD3+ T cells, HS and CXC chemokine staining, gene expression in NFkappaB and JAK/STAT pathways, and HS and CS disaccharide content are significantly altered with reduced rejection; Mus musculus [Chen 2018]
- construction of mutant mice bearing a targeted disruption of the heparan sulfate-generating enzyme Ndst1, the mutant mice show severe developmental defects of the forebrain and the skull, overview, determination of molecular mechanisms leading to frontonasal dysplasia, impaired spinal and cranial neural tube fusion, and skeletal abnormalities in Ndst1 mutant embryos, impaired fibroblast growth factor, Hedgehog, and Wnt function may contribute to some of these phenotypes, organ defect phenotypes, overview; Mus musculus [Pallerla 2007]
- early lens defects occur in Ndst1-knockout embryos, molecular defects underlying lens induction in Ndst1 mutants and phenotype, overview, Ndst1 knockout does not affect canonical bone morphogenic protein and Wnt signaling in the lens; Mus musculus [Pan 2006]
- knockout mice construction: mice lacking NDST2 show a phenotype restricted to connective tissue-type mast cells, while NDST1 deficiency is lethal, double-knockouts show early embryonic lethality, in utero effect of NDST3 deficiency; Mus musculus [Grobe 2002]
- lack of NDST1 affects heparan sulfate structure in all tissues tested, with a dramatic reduction in N- and O-sulfation of the polysaccharide. Silencing the expression of NDST1, NDST2, 2-OST, and 3-OST3 by RNA interference efficiently decreases binding and activity of cyclophilin B; Homo sapiens [Deligny 2010]
- overexpression of NDST1 or NDST2 in recombinant human embryonic kidney 293 cells gives rise to different heparan sulfate (HS) N-sulfation patterns. The HS produced in cells transfected with NDST1 and NDST2 typically shows increased levels of N-sulfation. However, compared with cells overexpressing NDST1, the HS generated by cells overexpressing NDST2 has longer N-sulfation regions and a higher degree of N-sulfation; Homo sapiens [Zhang 2016]
- overexpression of NDST1 or NDST2 in recombinant human embryonic kidney 293 cells gives rise to different heparan sulfate (HS) N-sulfation patterns. The HS produced in cells transfected with NDST1 and NDST2 typically shows increased levels of N-sulfation. However, compared with cells overexpressing NDST1, the HS generated by cells overexpressing NDST2 has longer N-sulfation regions and a higher degree of N-sulfation. Furthermore, the transfection of NDST-deficient COS cells with NDST1 results in the formation of HS with a high affinity for FGF. In contrast, the overexpression of NDST1 in wild-type COS cells has very little effect on the N-acetylation to N-sulfation ratio of HS; Homo sapiens [Zhang 2016]
- K614A (site-directed mutagenesis of the sulfotransferase domain of the bifunctional enzyme, complete loss of N-sulfotransferase activity); Homo sapiens [Sueyoshi 1998]

References:
[Cheung 1996] Cheung, W.F.; Eriksson, I.; Kusche-Gulberg, M.; Lindahl, U.; Kjellen, L. Expression of mouse mastocytoma glucosaminyl N-deacetylase/N-sulfotransferase in human kidney 293 cells results in increased N-sulfation of heparan sulfate (1996), Biochemistry, 35, 5250-5256.
[Suzuki 1961] Suzuki, S.; Trenn, R.H.; Strominger, J.L. Separation of specific mucopolysaccharide sulfotransferases (1961), Biochim. Biophys. Acta, 50, 169-170.
[Hiroshi 1985] Hiroshi, M.; Isemura, M.; Yosizawa, Z. Effects of female hormones on the activity of 3-phosphoadenylylsulphate: desulphated heparan sulphate sulphotransferase in the endometrium of rabbit uterus (1985), Int. J. Biochem., 17, 1077-1083.
[Göhler 1984] Göhler, D.; Niemann, R.; Buddecke, E. Purification and characterization of 3-phosphoadenylylsulfate: N-desulfoheparan sulfate sulfotransferase from arterial tissue (1984), Eur. J. Biochem., 138, 301-308.
[Wei 1993] Wei, Z.; Swiedler, S.J.; Ishihara, M.; Orellana, A.; Hirschberg, C.B. A single protein catalyzes both N-deacetylation and N-sulfation during the biosynthesis of heparan sulfate (1993), Proc. Natl. Acad. Sci. USA, 90, 3885-3888.
[Hashimoto 1992] Hashimoto, Y.; Orellana, A.; Gil, G.; Hirschberg, C.B. Molecular cloning and expression of rat liver N-heparan sulfate sulfotransferase (1992), J. Biol. Chem., 267, 15744-15750.
[Mandon 1994] Mandon, E.; Kempner, E.S.; Ishihara, M.; Hirschberg, C.B. A monomeric protein in the Golgi membrane catalyzes both N-deacetylation and N-sulfation of heparan sulfate (1994), J. Biol. Chem., 269, 11729-11733.
[Brandan 1988] Brandan, E.; Hirschberg, C.B. Purification of rat liver N-heparan-sulfate sulfotransferase (1988), J. Biol. Chem., 263, 2417-2422.
[Orellana 1994] Orellana, A.; Hirschberg, C.B.; Wei, Z.; Swiedler, S.J.; Ishihara, M. Molecular cloning and expression of a glycosaminoglycan N-acetylglucosaminyl N-deacetylase/N-sulfotransferase from a heparin-producing cell line (1994), J. Biol. Chem., 269, 2270-2276.
[Johnson 1973] Johnson, A.H.; Baker, J.R. The enzymatic sulphation of heparan sulphate by hens uterus (1973), Biochim. Biophys. Acta, 320, 341-351.
[Eisenman 1967] Eisenman, R.A.; Balasubramanian, A.S.; Marx, W. 3-Phosphoadenylylsulfate:N-desulfoheparin sulfotransferase associated with a postmicrosomal particulate mastocytoma fraction (1967), Arch. Biochem. Biophys., 119, 387-397.
[Jansson 1975] Jansson, L.; Höök, M.; Wasteson, A.; Lindahl, U. Biosynthesis of heparin. Solubilization and partial characterization of N- and O-sulphotransferases (1975), Biochem. J., 149, 49-55.
[Foley 1971] Foley, T.; Baker, J.R. A heparan sulphate sulphotransferase from ox lung (1971), Biochem. J., 124, 25P-26P.
[Sueyoshi 1998] Sueyoshi, T.; Kakuta, Y.; Pedersen, L.C.; Wall, F.E.; Pedersen, L.G.; Negishi, M. A role of Lys614 in the sulfotransferase activity of human heparan sulfate N-deacetylase/N-sulfotransferase (1998), FEBS Lett., 433, 211-214.
[Toma 1998] Toma, L.; Berninsone, P.; Hirschberg, C.B. The putative heparin-specific N-acetylglucosaminyl N-Deacetylase/N-sulfotransferase also occurs in non-heparin-producing cells (1998), J. Biol. Chem., 273, 22458-22465.
[Kusche-Gullberg 1998] Kusche-Gullberg, M.; Eriksson, I.; Pikas, D.S.; Kjellen, L. Identification and expression in mouse of two heparan sulfate glucosaminyl N-deacetylase/N-sulfotransferase genes (1998), J. Biol. Chem., 273, 11902-11907.
[Aikawa 1999] Aikawa, J.; Esko, J.D. Molecular cloning and expression of a third member of the heparan sulfate/heparin GlcNAc N-deacetylase/N-sulfotransferase family (1999), J. Biol. Chem., 274, 2690-2695.
[Aikawa 2001] Aikawa, J.; Grobe, K.; Tsujimoto, M.; Esko, J.D. Multiple isozymes of heparan sulfate/heparin GlcNAc N-deacetylase/GlcN N-sulfotransferase. Structure and activity of the fourth member, NDST4 (2001), J. Biol. Chem., 276, 5876-5882.
[Grobe 2002] Grobe, K.; Ledin, J.; Ringvall, M.; Holmborn, K.; Forsberg, E.; Esko, J.D.; Kjellen, L. Heparan sulfate and development: differential roles of the N-acetylglucosamine N-deacetylase/N-sulfotransferase isozymes (2002), Biochim. Biophys. Acta, 1573, 209-215.
[Williams 2005] Williams, K.J.; Liu, M.L.; Zhu, Y.; Xu, X.; Davidson, W.R.; McCue, P.; Sharma, K. Loss of heparan N-sulfotransferase in diabetic liver: role of angiotensin II (2005), Diabetes, 54, 1116-1122.
[Yabe 2005] Yabe, T.; Hata, T.; He, J.; Maeda, N. Developmental and regional expression of heparan sulfate sulfotransferase genes in the mouse brain (2005), Glycobiology, 15, 982-993.
[Nakayama 2004] Nakayama, K.; Natori, Y.; Sato, T.; Kimura, T.; Sugiura, A.; Sato, H.; Saito, T.; Ito, S. Altered expression of NDST-1 messenger RNA in puromycin aminonucleoside nephrosis (2004), J. Lab. Clin. Med., 143, 106-114.
[Pallerla 2007] Pallerla, S.R.; Pan, Y.; Zhang, X.; Esko, J.D.; Grobe, K. Heparan sulfate Ndst1 gene function variably regulates multiple signaling pathways during mouse development (2007), Dev. Dyn., 236, 556-563.
[Pan 2006] Pan, Y.; Woodbury, A.; Esko, J.D.; Grobe, K.; Zhang, X. Heparan sulfate biosynthetic gene Ndst1 is required for FGF signaling in early lens development (2006), Development, 133, 4933-4944.
[Ledin 2006] Ledin, J.; Ringvall, M.; Thuveson, M.; Eriksson, I.; Wilen, M.; Kusche-Gullberg, M.; Forsberg, E.; Kjellen, L. Enzymatically active N-deacetylase/N-sulfotransferase-2 is present in liver but does not contribute to heparan sulfate N-sulfation (2006), J. Biol. Chem., 281, 35727-35734.
[Newman 2007] Newman, D.R.; Walsh, E.; Apparao, K.B.; Sannes, P.L. Fibroblast growth factor-binding protein and N-deacetylase/N-sulfotransferase-1 expression in type II cells is modulated by heparin and extracellular matrix (2007), Am. J. Physiol. Lung Cell Mol. Physiol., 293, 1314-1320.
[Deligny 2010] Deligny, A.; Denys, A.; Marcant, A.; Melchior, A.; Mazurier, J.; van Kuppevelt, T.H.; Allain, F. Synthesis of heparan sulfate with cyclophilin B-binding properties is determined by cell type-specific expression of sulfotransferases (2010), J. Biol. Chem., 285, 1701-1715.
[Duelli 2009] Duelli, A.; Roennberg, E.; Waern, I.; Ringvall, M.; Kolset, S.O.; Pejler, G. Mast cell differentiation and activation is closely linked to expression of genes coding for the serglycin proteoglycan core protein and a distinct set of chondroitin sulfate and heparin sulfotransferases (2009), J. Immunol., 183, 7073-7083.
[Jiang 2011] Jiang, Z.; Michal, J.J.; Wu, X.L.; Pan, Z.; MacNeil, M.D. The heparan and heparin metabolism pathway is involved in regulation of fatty acid composition (2011), Int. J. Biol. Sci., 7, 659-663.
[Holley 2011] Holley, R.J.; Deligny, A.; Wei, W.; Watson, H.A.; Ninonuevo, M.R.; Dagaelv, A.; Leary, J.A.; Bigger, B.W.; Kjellen, L.; Merry, C.L. Mucopolysaccharidosis type I, unique structure of accumulated heparan sulfate and increased N-sulfotransferase activity in mice lacking alpha-L-iduronidase (2011), J. Biol. Chem., 286, 37515-37524.
[Gesteira 2011] Gesteira, T.F.; Coulson-Thomas, V.J.; Taunay-Rodrigues, A.; Oliveira, V.; Thacker, B.E.; Juliano, M.A.; Pasqualini, R.; Arap, W.; Tersariol, I.L.; Nader, H.B.; Esko, J.D.; Pinhal, M.A. Inhibitory peptides of the sulfotransferase domain of the heparan sulfate enzyme, N-deacetylase-N-sulfotransferase-1 (2011), J. Biol. Chem., 286, 5338-5346.
[Bush 2012] Bush, K.T.; Crawford, B.E.; Garner, O.B.; Nigam, K.B.; Esko, J.D.; Nigam, S.K. N-sulfation of heparan sulfate regulates early branching events in the developing mammary gland (2012), J. Biol. Chem., 287, 42064-42070.
[Dou 2015] Dou, W.; Xu, Y.; Pagadala, V.; Pedersen, L.C.; Liu, J. Role of deacetylase activity of N-deacetylase/n-sulfotransferase 1 in forming n-sulfated domain in heparan sulfate (2015), J. Biol. Chem., 290, 20427-20437.
[Kero 2018] Kero, D.; Bilandzija, T.; Arapovic, L.; Vukojevic, K.; Saraga-Babic, M. Syndecans and enzymes involved in heparan sulfate biosynthesis and degradation are differentially expressed during human dontogenesis (2018), Front. Physiol., 9, 732 .
[Ushakov 2017] Ushakov, V.; Tsidulko, A.; De La Bourdonnaye, G.; Kazanskaya, G.; Volkov, A.; Kiselev, R.; Kobozev, V.; Kostromskaya, D.; Gaytan, A.; Krivoshapkin, A.; Aidagulova, S.; Grigorieva, E. Heparan sulfate biosynthetic system is inhibited in human glioma due to EXT1/2 and HS6ST1/2 down-regulation (2017), Int. J. Mol. Sci., 18, 2301 .
[Li 2018] Li, Y.J.; Yin, F.X.; Zhang, X.K.; Yu, J.; Zheng, S.; Song, X.L.; Wang, F.S.; Sheng, J.Z. Characterization of heparan sulfate N-deacetylase/N-sulfotransferase isoform 4 using synthetic oligosaccharide substrates (2018), Biochim. Biophys. Acta, 1862, 547-556 .
[Zhang 2016] Zhang, X.; Wang, F.; Sheng, J. ''Coding'' and ''Decoding'' hypothesis for the regulatory mechanism involved in heparan sulfate biosynthesis (2016), Carbohydr. Res., 428, 1-7 .
[Gesteira 2018] Gesteira, T.F.; Coulson-Thomas, V.J. Structural basis of oligosaccharide processing by glycosaminoglycan sulfotransferases (2018), Glycobiology, 28, 885-897 .
[Chen 2018] Chen, H.; Ambadapadi, S.; Wakefield, D.; Bartee, M.; Yaron, J.R.; Zhang, L.; Archer-Hartmann, S.A.; Azadi, P.; Burgin, M.; Borges, C.; Zheng, D.; Ergle, K.; Muppala, V.; Morshed, S.; Rand, K.; Clapp, W.; Proudfoot, A.; Lucas, A. Selective deletion of heparan sulfotransferase enzyme, Ndst1, in donor endothelial and myeloid precursor cells significantly decreases acute allograft rejection (2018), Sci. Rep., 8, 13433 .